Pathway: urate degradation
Organism: Puccinia recondita f. sp. triseti

Class: Purine metabolism

Sub-pathway: (S)-allantoin from urate
Step 1 of 3: Uricase, UniProt P82858, EC 1.7.3.3
  urate + O2 + H2O = 5-hydroxyisourate + H2O2 [RHEA:21368] PMID:11910495
  Regulation: Inhibited by two structural analogs of urate, oxonate and xanthine.
